protoporphyrinogen IX dehydrogenase (quinone)
Rhea reaction RHEA:65032

Enzyme classification: EC 1.3.5.3, protoporphyrinogen IX dehydrogenase (quinone)
Equation: protoporphyrinogen IX + 3 a quinone = protoporphyrin IX + 3 a quinol
Left side:
- protoporphyrinogen IX [protoporphyrinogen(2−)]: CHEBI:57307; formula C34H38N4O4, charge -2; SMILES C=Cc1c2[nH]c(c1C)Cc1[nH]c(c(CCC(=O)[O-])c1C)Cc1[nH]c(c(C)c1CCC(=O)[O-])Cc1[nH]c(c(C)c1C=C)C2
- 3 x a quinone [1,4-benzoquinones]: CHEBI:132124; formula C6O2R4, charge 0; SMILES [1*]C1=C([2*])C(=O)C([3*])=C([4*])C1=O
Right side:
- protoporphyrin IX [protoporphyrin(2−)]: CHEBI:57306; formula C34H32N4O4, charge -2; SMILES C=CC1=C(C)c2cc3[nH]c(cc4nc(cc5[nH]c(cc1n2)c(C)c5CCC(=O)[O-])C(CCC(=O)[O-])=C4C)c(C)c3C=C
- 3 x a quinol [hydroquinones]: CHEBI:24646; formula C6H2O2R4, charge 0; SMILES [1*]c1c([2*])c(O)c([3*])c([4*])c1O
Reaction SMILES (left to right): C=CC1=C2CC3=C(C)C(C=C)=C(CC4=C(C)C(CCC(=O)[O-])=C(CC5=C(CCC(=O)[O-])C(C)=C(CC(=C1C)N2)N5)N4)N3.[1*]C1=C([2*])C(=O)C([3*])=C([4*])C1=O.[1*]C1=C([2*])C(=O)C([3*])=C([4*])C1=O.[1*]C1=C([2*])C(=O)C([3*])=C([4*])C1=O>>C=CC1=C(C)C2=N/C1=C\C1=C(C)C(CCC(=O)[O-])=C(/C=C3\N=C(/C=C4\N/C(=C\2)C(C=C)=C4C)C(C)=C3CCC(=O)[O-])N1.[1*]C1=C(O)C([4*])=C([3*])C(O)=C1[2*].[1*]C1=C(O)C([4*])=C([3*])C(O)=C1[2*].[1*]C1=C(O)C([4*])=C([3*])C(O)=C1[2*]
Status: approved, chemically balanced.
Gene Ontology function: GO:0070819 protoporphyrinogen oxidase activity, quinone as acceptor
Specific form of: protoporphyrinogen IX + 3 A = protoporphyrin IX + 3 AH2 (RHEA:62000)
General form of 2 reaction(s):
- protoporphyrinogen IX + 3 a menaquinone = protoporphyrin IX + 3 a menaquinol (RHEA:27409)
- protoporphyrinogen IX + 3 a ubiquinone = protoporphyrin IX + 3 a ubiquinol (RHEA:63936)

Enzymes curated in Swiss-Prot (5 proteins, 5 organisms):
- Escherichia coli (strain K12): hemG, Protoporphyrinogen IX dehydrogenase [quinone] (P0ACB4; experimental; PMID:20484676)
- Leishmania major: hemG, Protoporphyrinogen IX dehydrogenase [quinone] (Q4QIU7; experimental; PMID:24962471)
- Escherichia coli O157:H7: hemG, Protoporphyrinogen IX dehydrogenase [quinone] (P0ACB6; by sequence model)
- Escherichia coli O6:H1 (strain CFT073 / ATCC 700928 / UPEC): hemG, Protoporphyrinogen IX dehydrogenase [quinone] (P0ACB5; by sequence model)
- Salmonella typhimurium (strain LT2 / SGSC1412 / ATCC 700720): hemG, Protoporphyrinogen IX dehydrogenase [quinone] (Q9L6L1; by sequence model)

Literature: PMID:20484676
